E3 ubiquitin ligase: RHOBTB1 (Rho related BTB domain containing 1)
Species: Homo sapiens
Database: UbiBrowser, known E3 ligase substrates
Description: E3 family: BTB_OTHER

Substrates (1):
- PDE5A (phosphodiesterase 5A): PMID 30896450
